Organism: Lavandula viridis (Green lavender)

Member: (-)-endo-fenchol synthase, chloroplastic, gene FENS, UniProt T1RR72, EC 4.2.3.10, 4.2.3.-
  (2E)-geranyl diphosphate => alpha-pinene + diphosphate [RHEA:25662] PMID:24943828
  (2E)-geranyl diphosphate + H2O => (1S,2S,4R)-endo-fenchol + diphosphate [RHEA:20565] PMID:24943828
  (2E)-geranyl diphosphate => limonene + diphosphate [RHEA:68640] PMID:24943828
  Cofactors: Mg(2+), Mn(2+)
  Location: Plastid, chloroplast
  Evidence for the pathway: experimental (PMID:24943828)
Member: Germacrene A synthase, gene GEAS, UniProt T1RRJ6, EC 4.2.3.-
  (2E,6E)-farnesyl diphosphate => germacrene A + diphosphate [RHEA:25452] PMID:24943828
  (2E,6E)-farnesyl diphosphate => (1S,2S,4R)-beta-elemene + diphosphate [RHEA:68712] PMID:24943828
  Cofactors: Mg(2+), Mn(2+)
  Location: Plastid, chloroplast
  Function: Sesquiterpene synthase involved in the biosynthesis of volatile compounds widely used in aromatherapy and folk medicine, and present in culinary herbs (PubMed:24943828). Mediates the conversion of (2E,6E)-farnesyl diphosphate (FPP) into germacrene A and beta-elemene (PubMed:24943828). Not able to use (2E)-geranyl diphosphate (GPP) as substrate (PubMed:24943828).
  Evidence for the pathway: experimental (PMID:24943828)
Member: Alpha pinene synthase, chloroplastic, gene PINS, UniProt T1RRI8, EC 4.2.3.-
  (2E)-geranyl diphosphate => alpha-pinene + diphosphate [RHEA:25662] PMID:24943828
  Cofactors: Mg(2+), Mn(2+)
  Location: Plastid, chloroplast
  Function: Monoterpene synthase involved in the biosynthesis of volatile compounds widely used in aromatherapy and folk medicine, and present in culinary herbs (PubMed:24943828). Mediates the conversion of (2E)-geranyl diphosphate (GPP) into alpha-pinene and, as minor compounds, into alpha-phellandrene, limonene and alpha-terpinolene (PubMed:24943828).
  Evidence for the pathway: experimental (PMID:24943828)

Pathway: terpenoid biosynthesis (secondary metabolite biosynthesis) in Lavandula viridis (Green lavender).
